Candidate Homo sapiens genes, from OCR of the figure and alias matching: MSN, WG, EGFR

Caption: Signaling network that regulates ISC activity in response to injury. a–b Diagrams of the signaling network regulating ISC activity in the Drosophila adult midgut. EGFR and Jak-Stat pathways are the major mitogenic pathways that drive ISC proliferation during midgut regeneration. Many signaling pathways including Hh, Wnt, BMP, JNK, and Hpo pathways regulate ISC proliferation by controlling the production of EGFR and Jak-Stat pathway ligands during midgut homeostasis and in response to injury. BMP and insulin pathways regulate both ISC self-renewal and proliferation. BL, bleomycin; PE, Pseudomonas entomophila; Ecc15, Erwinia carotovora; DSS, dextran sulfate sodium
Paper: Intestinal stem cell response to injury: lessons from Drosophila. Huaqi Jiang, et al. Cell Mol Life Sci. ;73(17):3337-3349. PMC4998060, Fig. 2
Pathway figure: Signaling network that regulates ISC activity in response to injury
